# NPBW2 receptor
Class: G protein-coupled receptor
Family: Neuropeptide W/neuropeptide B receptors
Genes: human NPBWR2

Ligands:
- Endogenous: neuropeptide B-23 [NPB] (agonist, full agonist; pIC50 8.4; human; PMID 12401809)
- Endogenous: neuropeptide B-29 [NPB] (agonist, full agonist; pIC50 9.0; human; PMID 12401809)
- Endogenous: neuropeptide W-23 [NPW] (agonist, full agonist; pIC50 9.6; human; PMID 12401809)
- Endogenous: neuropeptide W-30 [NPW] (agonist, full agonist; pIC50 9.4; human; PMID 12401809)
- [125I]NPW-23 (human) (agonist; pKd 7.7; human; PMID 12130646)

Rank order of potency: neuropeptide W-23 > neuropeptide W-30 > neuropeptide B-29 > neuropeptide B-23 (Human)
Rank order of potency: neuropeptide W-23 > neuropeptide W-30 > neuropeptide B-29 > neuropeptide B-23 (Mouse)
Rank order of potency: neuropeptide W-23 > neuropeptide W-30 > neuropeptide B-29 > neuropeptide B-23 (Rat)